A human signalling or metabolic network element (an asterisk marks a variant)

Definition
TRH -> TRHR -> GNAQ/11 -> PLCB -> (Ca2+,DAG) -> PKC -> TSHB

Steps
(1) TRH activates TRHR.
(2) TRHR activates GNAQ/11 (GNAQ, GNA11).
(3) GNAQ/11 activates PLCB (PLCB1, PLCB2, PLCB3, PLCB4).
(4) PLCB leads to (Ca2+,DAG) (Calcium cation, Diacylglycerol).
(5) (Ca2+,DAG) activates PKC (PRKCA, PRKCB, PRKCG).
(6) PKC activates TSHB.

Metabolites
Calcium cation (C00076)
Diacylglycerol (C00165)

Genes
TRH; thyrotropin releasing hormone (GeneID 7200)
TRHR; thyrotropin releasing hormone receptor (GeneID 7201)
GNAQ; G protein subunit alpha q (GeneID 2776)
GNA11; G protein subunit alpha 11 (GeneID 2767)
PLCB1; phospholipase C beta 1 (GeneID 23236)
PLCB2; phospholipase C beta 2 (GeneID 5330)
PLCB3; phospholipase C beta 3 (GeneID 5331)
PLCB4; phospholipase C beta 4 (GeneID 5332)
PRKCA; protein kinase C alpha (GeneID 5578)
PRKCB; protein kinase C beta (GeneID 5579)
PRKCG; protein kinase C gamma (GeneID 5582)
TSHB; thyroid stimulating hormone subunit beta (GeneID 7252)

This network is TRH-TRHR-PLCB-PKC signaling pathway.
KEGG network element N00918, Homo sapiens
Type: Reference

Network maps
TRH-TSH-TH signaling (nt06322)

References
Nakajima Y et al. NR4A1 (Nur77) mediates thyrotropin-releasing hormone-induced stimulation of transcription of the thyrotropin beta gene: analysis of TRH knockout mice. PLoS One 7:e40437 (2012) doi:10.1371/journal.pone.0040437
Garcia M et al. The syndrome of central hypothyroidism and macroorchidism: IGSF1 controls TRHR and FSHB expression by differential modulation of pituitary TGFbeta and Activin pathways. Sci Rep 7:42937 (2017) doi:10.1038/srep42937
